L-arginine degradation I (arginase pathway)

Organism: Arabidopsis thaliana
Source: AraCyc PMN 17

Identifier: ARGASEDEG-PWY
Pathway class: L-arginine Degradation; L-glutamate Biosynthesis
Linked pathways: L-glutamate -> L-glutamate degradation I
References: PMID 18621980, 18419821, 8759304, 6408859, 15050972, 4579440, 64178, 13192096, 3534538, 5674049, 6124533

Summary:
Supporting evidence for this pathway in Arabidopsis thaliana col: This pathway is on the list of Ubiquitous Plant Pathways (UPP) that was generated for the COMET project, which includes pathways that are thought to be present in all or most land plants. All UPP pathways are automatically imported into databases regardless of Pathologic predictions. Summary from MetaCyc: General Background Arginase-mediated L-arginine degradation is widely distributed in the biosphere, and is found in all primary kingdoms [PMID 8759304]. The first step in this process, catalyzed by the enzyme arginase, is the hydrolysis of L-arginine to form L-ornithine and urea. There are many variations of the arginase pathway, since the fate of the products of the arginase reaction may be different in different organisms. Variants of arginase-based L-arginine-degradation pathways include L-arginine degradation I (arginase pathway), L-arginine degradation VI (arginase 2 pathway), and L-arginine degradation VII (arginase 3 pathway). About This Pathway This variant is the "classical" arginase pathway, having the widest distribution. The pathway is found in mammals as well as many bacteria. In this pathway L-arginine is converted into L-glutamate in a series of three steps; following the initial step, catalyzed by arginase, L-ornithine is converted to L-glutamate 5-semialdehyde by ornithine aminotransferase (OAT). L-glutamate 5-semialdehyde undergoes a spontaneous conversion to (S)-1-pyrroline-5-carboxylate, which is then converted in the third step, catalyzed by Δ1-pyrroline-5-carboxylate dehydrogenase, mitochondrial, to L-glutamate. In a subsequent step glutamate dehydrogenase (GDH) removes the amino group from L-glutamate, generating 2-oxoglutarate, which is fed to the TCA cycle I (prokaryotic) (see L-glutamate degradation I). Such conversion into L-glutamate is a common route for the degradation of amino acids, including L-glutamine, L-histidine, and L-proline (see the pathways L-glutamine degradation I, L-histidine degradation I and L-proline degradation I). In mammals, the enzymes catalyzing the reactions of this pathway are present in the mitochondrial matrix. There are two isoforms of mammalian arginases - a mitochondrial form, including the humane arginase type 2, and a cytosolic form, which includes the human arginase type 1. The cytosolic arginases, however, are believed to be involved mostly in the urea cycle (see urea cycle) [PMID 6408859], although this notion has been questioned [PMID 15050972]. Human arginases were found in many tissues, including kidney and prostate, brain, skeletal muscle, placenta, lung, mammary gland, macrophage, uterus, testis, and gut [PMID 9256072, 15050972]. In prokaryotes, this pathway is used for the catabolism of L-arginine as either a carbon or a nitrogen source. Arginases have been detected in and characterized from several species, including bacilii [PMID 2029528, 7540694], agrobacteria [PMID 3758074, 3957872], cyanobacteria [PMID 100070, 10648527], Proteus spp. [PMID 4579440], Thermus aquaticus [PMID 64178], and mycobacteria [PMID 13192096]. However, in most of these cases the fate of L-ornithine is not known [PMID 3534538]. In some cases L-arginine can can be utilized by the organism as both carbon and nitrogen source, while in others it is used only as a nitrogen source. In addition, some organisms possess the enzyme urease, which converts the urea formed by arginase into carbon monoxide and ammonia, a favorite nitrogen source. In some strains, such as Bacillus licheniformis, the pathway is subject to strong catabolite repression during growth on glucose [PMID 5674049]. In some strains, the pathway is also subject to nitrogen catabolite repression. Such regulation is species specific and is not universal [PMID 6124533]. Although this pathway was not originally believed to act in plants, later studies provided evidence for its existence [PMID 18419821, 18621980]. For example, in Pinus sylvestris (Scots pine), this pathway appears to be required to provide the glutamate that is needed for glutamine biosynthesis during the early stages of seed germination [PMID 18621980]. However, further work will be required to determine if this is the only pathway that operates in plants, or whether additional pathways such as L-arginine degradation VI (arginase 2 pathway) can also contribute to arginine degradation [PMID 18419821, 9576796].

Steps:
1. H2O + L-arginine <=> urea + L-ornithine (EC 3.5.3.1; ARGINASE-RXN)
   enzyme: arginase, encoded by ARGAH2 (AT4G08870); located in chloroplast; evidence: PMID 28716421. Note: Arabidopsis genome has two copies of arginase, ARGAH1 and ARGAH2. Co-transformation of ARGAH1 or ARGAH2 with the Arabidopsis arginine decarboxylase ACD2 was able to complement a yeast putrescine mutant. Further more, agmatinase activity at low substrate concentration was detected in ARGAH2 in an in vitro enzyme assay. Both ARGAH2 and ACD2 were shown to locate in the chloroplast. The two genes were co-expressed under stress conditions such as drought, oxidative stress, wounding, and methyl jasmonate treatments.
   enzyme: arginase, encoded by ARGAH1 (AT4G08900); evidence: PMID 7770544. Note: A Arabidopsis thaliana cDNA clone was recovered by complementation of an arginase deficient yeast mutant. The isolates of the complemented mutant produced urea in the presence of L-arginine, indicating that the ariginase was present. This enzyme catalyzes the conversion of arginine to ornithine and it occurs as a single copy in the Arabidopsis thaliana genome [PMID 7770544].
2. L-ornithine + 2-oxoglutarate <=> L-glutamate + L-glutamate 5-semialdehyde (EC 2.6.1.13; ORNITHINE-GLU-AMINOTRANSFERASE-RXN)
   no enzyme is linked to this step in the database
3. L-glutamate 5-semialdehyde + H2O + NAD+ => L-glutamate + NADH + 2 H+ (EC 1.2.1.88; RXN-14116)
   enzyme: 1-pyrroline-5-carboxylate dehydrogenase, encoded by AT5G62530; located in mitochondrion; evidence: PMID 11532180, 15548746

Genes (4): ARGAH2, ARGAH1, ALDH12A1, DELTA-OAT
